Insulin-B-chains (cpd27310) in ModelSEED biochemistry

formula C4H5N2O3R4, charge 1; SMILES *[NH2+][C@@H](*)C(=O)N[C@@H](*)C(=O)O*

Synonyms: an insulin B-chain

MetaCyc Insulin-B-chains

Consumed in:
- H2O + Insulin-B-chains <=> Peptides (rxn23214, EC 3.4.24.32)
- H2O + Insulin-B-chains <=> H+ + 2 Peptides-holder (rxn47708)